RAB11A (RAB11A, member RAS oncogene family)
Signalling relations curated in SPIKE. Organism: Homo sapiens.

Member of: Rab GTPases (family)
Downstream: RAB11A activates (+) the regulation of the regulation of Amphisome by Autophagosome by MVB, acting on MVB [Fader 2008, PMID 17999726]
Interacts with: RAB11FIP3 [PMID 18511905]; PSEN2 (Y2H) [PMID 10369872]; DTNBP1 (Y2H) [PMID 17043677, 17145710]; FTSJ1 (Y2H) [PMID 17145710, 17353931]; RAB3IL1 (IP) [PMID 16189514]; VHL (Y2H) [PMID 17145710]; ME2 (Y2H) [PMID 17145710]; IKBKE (Y2H) [PMID 17145710, 17353931]; PSEN1 (IP) [PMID 10369872, 16189514]; RAB11FIP4 (IP) [PMID 16713569]; RAB11FIP1 (Y2H) [PMID 17145710, 17353931]; GDI2 (IP) [PMID 16189514]; STX4 (IP) [PMID 16189514]; TRAF6 (Y2H) [PMID 17145710, 17353931]; WDR44 (IP) [PMID 16189514]; MYO5B (IP) [PMID 16713569]